Phosphopentomutase (gene DEOB, UniProt Q1JM72, HMDBP12272); also called Phosphodeoxyribomutase

Organism: Streptococcus pyogenes MGAS9429
EC: 5.4.2.7
Specific function: Phosphotransfer between the C1 and C5 carbon atoms of pentose.
Domains: Metalloenzyme (PF01676)

Pathways
5-phospho-alpha-D-ribose 1-diphosphate biosynthesis; pentose phosphate pathway; Purine metabolism (map00230)

Associated metabolites
2-Deoxy-D-ribose

Gene Ontology
Biological process: deoxyribonucleotide catabolic process; 5-phosphoribose 1-diphosphate biosynthetic process; cellular metabolic compound salvage
Cellular component: cytoplasm
Molecular function: magnesium ion binding; manganese ion binding; phosphopentomutase activity

References
PMID 16636287